12-oxojasmonoyl-L-amino-acids (cpd36061) in ModelSEED biochemistry

formula C14H17NO5R, charge -1; SMILES *[C@H](NC(=O)CC1CCC(=O)C1C/C=C\CC=O)C(=O)[O-]

Synonyms: a 12-oxojasmonoyl-L-amino acid; a 12-oxojasmonyl-L-alpha-amino acid

MetaCyc 12-oxojasmonoyl-L-amino-acids; ChEBI 138463

Formed in:
- O2 + Reduced flavin + CPD-19821 <=> 2 H2O + H+ + Flavin + 12-oxojasmonoyl-L-amino-acids (rxn43294)
- O2 + CPD-19821 + reduced [NADPH--hemoprotein reductase] <=> 2 H2O + H+ + 12-oxojasmonoyl-L-amino-acids + oxidized [NADPH--hemoprotein reductase] (rxn53817)
Consumed in:
- O2 + Reduced flavin + 12-oxojasmonoyl-L-amino-acids <=> H2O + 2 H+ + Flavin + 12-carboxyjasmonoyl-L-amino-acids (rxn43514)
- O2 + 12-oxojasmonoyl-L-amino-acids + reduced [NADPH--hemoprotein reductase] <=> H2O + 2 H+ + 12-carboxyjasmonoyl-L-amino-acids + oxidized [NADPH--hemoprotein reductase] (rxn53819)